Left side:
- L-2-aminoadipyl-[LYS2 peptidyl-carrier protein]: GENERIC:11711; reactive part O-(S-L-2-aminoadipylpantetheine-4'-phosphoryl)-L-serine residue (CHEBI:87131)
- AMP [adenosine 5'-monophosphate(2−)]: CHEBI:456215; formula C10H12N5O7P, charge -2; SMILES Nc1ncnc2c1ncn2[C@@H]1O[C@H](COP(=O)([O-])[O-])[C@@H](O)[C@H]1O
- diphosphate [diphosphate(3−)]: CHEBI:33019; formula HO7P2, charge -3; SMILES O=P([O-])([O-])OP(=O)([O-])O
Right side:
- holo-[LYS2 peptidyl-carrier protein]: GENERIC:11710; reactive part O-(pantetheine-4'-phosphoryl)-L-serine residue (CHEBI:64479)
- L-2-aminoadipate [L-2-aminoadipate(1−)]: CHEBI:58672; formula C6H10NO4, charge -1; SMILES [NH3+][C@@H](CCCC(=O)[O-])C(=O)[O-]
- ATP [ATP(4−)]: CHEBI:30616; formula C10H12N5O13P3, charge -4; SMILES Nc1ncnc2c1ncn2[C@@H]1O[C@H](COP(=O)([O-])OP(=O)([O-])OP(=O)([O-])[O-])[C@@H](O)[C@H]1O
Reaction SMILES (left to right): *N[C@@H](COP(=O)([O-])OCC(C)(C)[C@@H](O)C(=O)NCCC(=O)NCCSC(=O)CCC[C@H]([NH3+])C(=O)[O-])C(*)=O.NC1=NC=NC2=C1N=CN2[C@@H]1O[C@H](COP(=O)([O-])[O-])[C@@H](O)[C@H]1O.O=P([O-])([O-])OP(=O)([O-])O>>*N[C@@H](COP(=O)([O-])OCC(C)(C)[C@@H](O)C(=O)NCCC(=O)NCCS)C(*)=O.[NH3+][C@@H](CCCC(=O)[O-])C(=O)[O-].NC1=NC=NC2=C1N=CN2[C@@H]1O[C@H](COP(=O)([O-])OP(=O)([O-])OP(=O)([O-])[O-])[C@@H](O)[C@H]1O
Status: approved, chemically balanced.

Literature: PMID:10320345

These participants make up RHEA:46940: L-2-aminoadipyl-[LYS2 peptidyl-carrier protein] + AMP + diphosphate = holo-[LYS2 peptidyl-carrier protein] + L-2-aminoadipate + ATP
Cross-references: MetaCyc RXN-16757
Comment: RHEA:46940 part of RHEA:46936
